Palmitic Acid
Daphnia magna, Comparative Toxicogenomics Database, MeSH D019308

Palmitic Acid results in increased expression of mRNA:
- CDASE, SMPDL3A (PMID 28542405)

Palmitic Acid affects the expression of mRNA:
- MAG, NPC1B (PMID 28542405)

Effects on cell and tissue processes:
- Palmitic Acid results in increased multicellular organism reproduction (PMID 28542405)
